AMP biosynthesis via de novo pathway in Paracoccidioides brasiliensis (strain Pb18)

Class: Purine metabolism

Sub-pathway: AMP from IMP
Step 1 of 2: Adenylosuccinate synthetase, gene PADG_00832, UniProt C1FYF6, EC 6.3.4.4
  IMP + L-aspartate + GTP = N(6)-(1,2-dicarboxyethyl)-AMP + GDP + phosphate + 2 H(+) [RHEA:15753]
  Cofactors: Mg(2+)
  Location: Cytoplasm
  Evidence for the pathway: by sequence model
